Protein: ARHGEF2 (Rho/Rac guanine nucleotide exchange factor 2)
Organism: Homo sapiens
Source: PhosphoSitePlus regulatory sites
Protein type: GEF; GEF, Rac/Rho; Motility/polarity/chemotaxis
UniProt: Q92974

Modified sites with a known effect (12):
- S143 phosphorylation: GSRRGRSsLSLAKSV | function: molecular association, regulation; intracellular localization | process: cytoskeletal reorganization | protein binding: TUBB2B (disrupted) | note: inhibits microtubule binding and stabilization, acetylation, regulates cell polarization | PMID 21513698
- S151 phosphorylation: LSLAKSVsTTNIAGH | function: activity, induced; molecular association, regulation; intracellular localization | process: cell adhesion, induced; cytoskeletal reorganization | protein binding: 14-3-3 zeta (induced); DYNLT1 (disrupted) | PMID 29089450
- S172 phosphorylation: LGLRRILsQSTDSLN | function: molecular association, regulation; intracellular localization | process: cytoskeletal reorganization | protein binding: TUBB2B (disrupted) | note: inhibits microtubule binding and stabilization, acetylation, regulates cell polarization | PMID 21513698
- S186 phosphorylation: NMRNRTLsVESLIDE | function: molecular association, regulation; intracellular localization | process: cytoskeletal reorganization | protein binding: TUBB2B (disrupted) | note: inhibits microtubule binding and stabilization, acetylation, regulates cell polarization | PMID 21513698
- Y198 phosphorylation: IDEAEVIySELMSDF | function: intracellular localization; protein conformation; enzymatic activity, induced | process: cell motility, induced; cytoskeletal reorganization | note: induces Rho activation | PMID 31420453
- S645 phosphorylation: RGLFRSEsLESPRGE | process: carcinogenesis, inhibited; cytoskeletal reorganization | PMID 37193711
- T678 phosphorylation: PGVELLLtPREPALP | function: activity, induced; intracellular localization | note: perinuclear localization, complement induced ARHGEF2 activation | PMID 24356971
- T679 phosphorylation: PGVELLLtPREPALP | function: activity, induced; molecular association, regulation | process: cytoskeletal reorganization | protein binding: RHOA (induced) | note: activates RhoA and as a result regulates actin assembly | PMID 18211802; 19261619
- S885 phosphorylation: PVDPRRRsLPAGDAL | function: molecular association, regulation; activity, inhibited; phosphorylation | process: cytoskeletal reorganization; signaling pathway regulation | protein binding: 14-3-3 zeta (induced) | note: induces binding to microtubules, microtubule stabilization, inhibits MLC phosphorylation, modulates Rho signaling; represses RhoA-dependent stress fiber formation | PMID 22072711; 24352660
- S886 phosphorylation: PVDPRRRsLPAGDAL | function: molecular association, regulation; enzymatic activity, inhibited; activity, inhibited; phosphorylation | process: cell differentiation, inhibited; cell cycle regulation; cytoskeletal reorganization; signaling pathway regulation | protein binding: 14-3-3 beta (induced); 14-3-3 zeta (induced) | note: regulates GEF-H1/RhoA/ROCK pathway | PMID 14970201; 15827085; 17488622; 33762326
- S959 phosphorylation: SRLSPPHsPRDFTRM | function: activity, inhibited | process: carcinogenesis, induced; cell motility, induced; cytoskeletal reorganization | PMID 22072711; 24043311
- S960 phosphorylation: SRLSPPHsPRDFTRM | function: molecular association, regulation; enzymatic activity, inhibited | process: cell cycle regulation | protein binding: 14-3-3 zeta (induced) | PMID 17488622
